Protein: npr3
Species: Schizosaccharomyces pombe
Database: Gene Ontology annotations (PomBase)
Regulator gene: SPBC543.04, Npr2/3 complex subunit Npr3

Regulated targets (1):
- gtr1 (SPBC337.13c), Gtr1/RagA G protein Gtr1: target of GTPase activator activity, mutant phenotype, during or as part of cellular response to nitrogen starvation, negative regulation of TORC1 signaling, PMID 29199950
